One subsystem of OptFlux repository model iMA871, a genome-scale metabolic model of an organism that the file does not name: 1 reaction and 1 gene.

- D-Glycerate_C3H6O4 + NADP(+)_C21H28N7O17P3 ⇌ 3-hydroxypyruvate_C3H4O4 + NADPH_C21H30N7O17P3 in the cytoplasm. glycerate dehydrogenase (EC 1.1.1.29), encoded by g207936.

Subsystem: Glycerate metabolism